RPS19 (Homo sapiens): relations recorded in Comparative Toxicogenomics Database
This database curates links between chemicals and genes. Its gene-to-gene pairs are inferred by rule, often only because both genes are linked to the same chemical, so the cited papers may not show a direct effect.

RPS19 has its expression controlled by FGF2 [PMID 37664457].
RPS19 has its state changed by AQP7 [PMID 11972053, 32406909]; AQP9 [PMID 11972053, 19341753, 32406909]; AS3MT [PMID 28537708, 32406909]; CTSL [PMID 23968587, 32406909]; GSTO1 [PMID 16930657, 32406909]; OGA; PNP [PMID 12928150, 19248796, 32406909]; SLCO1B1 [PMID 16479312, 32406909].
RPS19 is affected by 2,4-dibromophenyl 2,4,6-tribromophenyl ether [PMID 31675489]; 4,4'-sulfonyldiphenol [PMID 34186270]; Bisphenol B [PMID 34186270]; N(alpha)-methyl-L-tryptophan [PMID 31054353]; Vitamin E [PMID 19244175]; Zinc deficiency [PMID 18356318]; acetylsalicylic acid [PMID 15456535]; arsenite(3-) [PMID 32406909]; artenimol; benzo[e]pyrene [PMID 30157460]; bis(2-ethylhexyl) phthalate [PMID 19850644, 28412506]; bisphenol A [PMID 30903817, 31675489, 37567409]; bisphenol F [PMID 34186270]; bortezomib [PMID 15509775]; cadmium dichloride [PMID 12760830]; caffeine [PMID 31195006, 35688186]; calcitriol [PMID 21592394]; chloropicrin [PMID 26352163]; cobalt dichloride [PMID 19376846]; crocidolite asbestos [PMID 29553831]; cyclosporin A [PMID 20106945]; diethylstilbestrol [PMID 15766595, 15890375]; doxorubicin [PMID 29385562]; enzalutamide [PMID 30940724]; enzyme inhibitor [PMID 23301498].
RPS19 is affected by fenbuconazole [PMID 15942997]; genistein [PMID 15256057]; ivermectin [PMID 32959892]; methapyrilene [PMID 30157460]; perfluorooctanoic acid [PMID 26879310]; pesticide [PMID 28396702]; ribonucleotide; sodium arsenite [PMID 30528433]; tert-butyl hydroperoxide [PMID 12419474]; testosterone [PMID 21592394]; urethane [PMID 28818685].
RPS19 is in a complex with G3BP1.